Betaine biosynthesis via choline pathway: steps and enzymes across species

Class: Amine and polyamine biosynthesis. Curated in 160 organisms.

Members:
- High-affinity choline transport protein, 2 proteins: choline(in) + H(+)(in) = choline(out) + H(+)(out)
Regulators:
- HTH-type transcriptional regulator BetI, 80 proteins
- HTH-type transcriptional regulator BetI 1, 1 protein
- HTH-type transcriptional regulator BetI 2, 1 protein

Sub-pathway: betaine aldehyde from choline (cytochrome c reductase route)
Step 1 of 1:
- Oxygen-dependent choline dehydrogenase (EC 1.1.99.1, 1.2.1.8), 117 proteins: choline + A = betaine aldehyde + AH2; betaine aldehyde + NAD(+) + H2O = glycine betaine + NADH + 2 H(+)
- Choline dehydrogenase, mitochondrial (EC 1.1.99.1), 3 proteins: choline + A = betaine aldehyde + AH2
- Oxygen-dependent choline dehydrogenase (EC 1.1.99.1), 1 protein: choline + A = betaine aldehyde + AH2; betaine aldehyde + NAD(+) + H2O = glycine betaine + NADH + 2 H(+)
- Oxygen-dependent choline dehydrogenase 1 (EC 1.1.99.1, 1.2.1.8), 1 protein: choline + A = betaine aldehyde + AH2; betaine aldehyde + NAD(+) + H2O = glycine betaine + NADH + 2 H(+)

Sub-pathway: betaine aldehyde from choline (dehydrogenase route)
Step 1 of 1:
- Choline dehydrogenase (EC 1.1.1.-), 1 protein: choline + NAD(+) = betaine aldehyde + NADH + H(+)

Sub-pathway: betaine aldehyde from choline (monooxygenase route)
Step 1 of 1:
- Choline monooxygenase, chloroplastic (EC 1.14.15.7), 5 proteins: choline + 2 reduced [2Fe-2S]-[ferredoxin] + O2 + 2 H(+) = betaine aldehyde hydrate + 2 oxidized [2Fe-2S]-[ferredoxin] + H2O

Sub-pathway: betaine from betaine aldehyde
Step 1 of 1:
- Betaine aldehyde dehydrogenase (EC 1.2.1.8), 112 proteins: betaine aldehyde + NAD(+) + H2O = glycine betaine + NADH + 2 H(+)
- Alpha-aminoadipic semialdehyde dehydrogenase (EC 1.2.1.31, 1.2.1.3, 1.2.1.8), 5 proteins: nonanal + NAD(+) + H2O = nonanoate + NADH + 2 H(+); (S)-2-amino-6-oxohexanoate + NAD(+) + H2O = L-2-aminoadipate + NADH + 2 H(+); betaine aldehyde + NAD(+) + H2O = glycine betaine + NADH + 2 H(+); an aldehyde + NAD(+) + H2O = a carboxylate + NADH + 2 H(+); hexanal + NAD(+) + H2O = hexanoate + NADH + 2 H(+); octanal + NAD(+) + H2O = octanoate + NADH + 2 H(+); (E)-non-2-enal + NAD(+) + H2O = (E)-non-2-enoate + NADH + 2 H(+); (E)-4-hydroxynon-2-enal + NAD(+) + H2O = (E)-4-hydroxynon-2-enoate + NADH + 2 H(+); malonaldehyde + NAD(+) + H2O = 3-oxopropanoate + NADH + 2 H(+)
- Betaine aldehyde dehydrogenase 2 (EC 1.2.1.8), 3 proteins: betaine aldehyde + NAD(+) + H2O = glycine betaine + NADH + 2 H(+)
- Betaine aldehyde dehydrogenase, chloroplastic (EC 1.2.1.8), 3 proteins: betaine aldehyde + NAD(+) + H2O = glycine betaine + NADH + 2 H(+)
- Aminoaldehyde dehydrogenase 2 (EC 1.2.1.-, 1.2.1.47, 1.2.1.19, 1.2.1.54), 2 proteins: 4-aminobutanal + NAD(+) + H2O = 4-aminobutanoate + NADH + 2 H(+); 3-aminopropanal + NAD(+) + H2O = beta-alanine + NADH + 2 H(+); 4-(trimethylamino)butanal + NAD(+) + H2O = 4-(trimethylamino)butanoate + NADH + 2 H(+); 4-guanidinobutanal + NAD(+) + H2O = 4-guanidinobutanoate + NADH + 2 H(+)
- Betaine aldehyde dehydrogenase 1 (EC 1.2.1.8), 2 proteins: betaine aldehyde + NAD(+) + H2O = glycine betaine + NADH + 2 H(+)
- Aminoaldehyde dehydrogenase 1, peroxisomal (EC 1.2.1.-, 1.2.1.19), 1 protein: 4-aminobutanal + NAD(+) + H2O = 4-aminobutanoate + NADH + 2 H(+); 3-aminopropanal + NAD(+) + H2O = beta-alanine + NADH + 2 H(+)
- Aminoaldehyde dehydrogenase 2, peroxisomal (EC 1.2.1.-, 1.2.1.19), 1 protein: 4-aminobutanal + NAD(+) + H2O = 4-aminobutanoate + NADH + 2 H(+); 3-aminopropanal + NAD(+) + H2O = beta-alanine + NADH + 2 H(+)
- Aminoaldehyde dehydrogenase 1, peroxisomal (EC 1.2.1.-, 1.2.1.19, 1.2.1.54), 1 protein: 3-aminopropanal + NAD(+) + H2O = beta-alanine + NADH + 2 H(+); 4-aminobutanal + NAD(+) + H2O = 4-aminobutanoate + NADH + 2 H(+); 4-guanidinobutanal + NAD(+) + H2O = 4-guanidinobutanoate + NADH + 2 H(+)
- Aminoaldehyde dehydrogenase 2, peroxisomal (EC 1.2.1.-, 1.2.1.19, 1.2.1.54), 1 protein: 3-aminopropanal + NAD(+) + H2O = beta-alanine + NADH + 2 H(+); 4-aminobutanal + NAD(+) + H2O = 4-aminobutanoate + NADH + 2 H(+); 4-guanidinobutanal + NAD(+) + H2O = 4-guanidinobutanoate + NADH + 2 H(+)
- Aminoaldehyde dehydrogenase 1 (EC 1.2.1.-, 1.2.1.47, 1.2.1.19, 1.2.1.8, 1.2.1.54), 1 protein: 4-aminobutanal + NAD(+) + H2O = 4-aminobutanoate + NADH + 2 H(+); 3-aminopropanal + NAD(+) + H2O = beta-alanine + NADH + 2 H(+); 4-(trimethylamino)butanal + NAD(+) + H2O = 4-(trimethylamino)butanoate + NADH + 2 H(+); 4-guanidinobutanal + NAD(+) + H2O = 4-guanidinobutanoate + NADH + 2 H(+); betaine aldehyde + NAD(+) + H2O = glycine betaine + NADH + 2 H(+)
- Aminoaldehyde dehydrogenase 1a (EC 1.2.1.-, 1.2.1.47, 1.2.1.19, 1.2.1.8, 1.2.1.54), 1 protein: 4-aminobutanal + NAD(+) + H2O = 4-aminobutanoate + NADH + 2 H(+); 3-aminopropanal + NAD(+) + H2O = beta-alanine + NADH + 2 H(+); 4-(trimethylamino)butanal + NAD(+) + H2O = 4-(trimethylamino)butanoate + NADH + 2 H(+); 4-guanidinobutanal + NAD(+) + H2O = 4-guanidinobutanoate + NADH + 2 H(+); betaine aldehyde + NAD(+) + H2O = glycine betaine + NADH + 2 H(+)
- Aminoaldehyde dehydrogenase 1b (EC 1.2.1.-, 1.2.1.47, 1.2.1.19, 1.2.1.8, 1.2.1.54), 1 protein: 4-aminobutanal + NAD(+) + H2O = 4-aminobutanoate + NADH + 2 H(+); 3-aminopropanal + NAD(+) + H2O = beta-alanine + NADH + 2 H(+); 4-(trimethylamino)butanal + NAD(+) + H2O = 4-(trimethylamino)butanoate + NADH + 2 H(+); 4-guanidinobutanal + NAD(+) + H2O = 4-guanidinobutanoate + NADH + 2 H(+); betaine aldehyde + NAD(+) + H2O = glycine betaine + NADH + 2 H(+)
- Aminoaldehyde dehydrogenase ALDH10A8, chloroplastic (EC 1.2.1.-, 1.2.1.47, 1.2.1.19, 1.2.1.8, 1.2.1.54), 1 protein: 4-aminobutanal + NAD(+) + H2O = 4-aminobutanoate + NADH + 2 H(+); 3-aminopropanal + NAD(+) + H2O = beta-alanine + NADH + 2 H(+); 4-(trimethylamino)butanal + NAD(+) + H2O = 4-(trimethylamino)butanoate + NADH + 2 H(+); 4-guanidinobutanal + NAD(+) + H2O = 4-guanidinobutanoate + NADH + 2 H(+); betaine aldehyde + NAD(+) + H2O = glycine betaine + NADH + 2 H(+)
- Aminoaldehyde dehydrogenase ALDH10A9, peroxisomal (EC 1.2.1.-, 1.2.1.47, 1.2.1.19, 1.2.1.8, 1.2.1.54), 1 protein: 4-aminobutanal + NAD(+) + H2O = 4-aminobutanoate + NADH + 2 H(+); 3-aminopropanal + NAD(+) + H2O = beta-alanine + NADH + 2 H(+); 4-(trimethylamino)butanal + NAD(+) + H2O = 4-(trimethylamino)butanoate + NADH + 2 H(+); 4-guanidinobutanal + NAD(+) + H2O = 4-guanidinobutanoate + NADH + 2 H(+); betaine aldehyde + NAD(+) + H2O = glycine betaine + NADH + 2 H(+)
- Probable betaine aldehyde dehydrogenase (EC 1.2.1.8), 1 protein: betaine aldehyde + NAD(+) + H2O = glycine betaine + NADH + 2 H(+)
- Aminoaldehyde dehydrogenase BADH (EC 1.2.1.-, 1.2.1.47, 1.2.1.19, 1.2.1.8), 1 protein: 4-aminobutanal + NAD(+) + H2O = 4-aminobutanoate + NADH + 2 H(+); 3-aminopropanal + NAD(+) + H2O = beta-alanine + NADH + 2 H(+); 4-(trimethylamino)butanal + NAD(+) + H2O = 4-(trimethylamino)butanoate + NADH + 2 H(+); betaine aldehyde + NAD(+) + H2O = glycine betaine + NADH + 2 H(+)
- NAD/NADP-dependent betaine aldehyde dehydrogenase (EC 1.2.1.8), 1 protein: betaine aldehyde + NAD(+) + H2O = glycine betaine + NADH + 2 H(+); betaine aldehyde + NADP(+) + H2O = glycine betaine + NADPH + 2 H(+)

Sub-pathway: betaine from choline
Step 1 of 1:
- Choline oxidase (EC 1.1.3.17), 2 proteins: choline + 2 O2 + H2O = glycine betaine + 2 H2O2 + H(+)
